3-O-[beta-D-GlcA-(1->3)-beta-D-Gal-(1->3)-beta-D-Gal-(1->4)-beta-D-2-O-P-Xyl]-L-seryl-[protein] (cpd42722) in ModelSEED biochemistry

Formed in:
- UDPglucuronate + 3-O-(beta-D-galactosyl-(1->3)-beta-D-galactosyl-(1->4)-beta-D-2-O-phosphoxylosyl)-L-seryl-[protein] <=> UDP + H+ + 3-O-[beta-D-GlcA-(1->3)-beta-D-Gal-(1->3)-beta-D-Gal-(1->4)-beta-D-2-O-P-Xyl]-L-seryl-[protein] (rxn54111)
Consumed in:
- H2O + 3-O-[beta-D-GlcA-(1->3)-beta-D-Gal-(1->3)-beta-D-Gal-(1->4)-beta-D-2-O-P-Xyl]-L-seryl-[protein] <=> Phosphate + 3-O-(beta-D-GlcA-(1->3)-beta-D-Gal-(1->3)-beta-D-Gal-(1->4)-beta-D-Xyl)-L-seryl-[protein] (rxn54112)